A compound

## Reactions
- Nucleoside triphosphate + this compound <=> Diphosphate + 2''-Nucleotidylgentamicin (R02432, EC 2.7.7.46)

The compound described above: Gentamicin
KEGG compound C00505

## Comment
- Gentamicin is a generic name for the 2-deoxystreptamine-derived aminoglycosides produced by M.echinospora and related species, and also an antibiotic complex, consisting of three closely related components, Gentamicin C1, Gentamicin C2, Gentamicin C1a and Gentamicin A.

## Cross-references
- CAS: 1403-66-3
- PubChem: 3788
- ChEBI: 17833
- J-GLOBAL: J4.074F
